Reaction: coprostanol (MNXM1092729) [side 1] + 2 Na(+) (MNXM27) [side 1] = coprostanol (MNXM1092729) [side 2] + 2 Na(+) (MNXM27) [side 2]
Mass and charge balanced. Transport between compartments.
Compounds:
- coprostanol (MNXM1092729; chebi:89519), C27H48O, charge 0, SMILES CC(C)CCC[C@@H](C)[C@H]1CC[C@H]2[C@@H]3CC[C@@H]4C[C@@H](O)CC[C@]4(C)[C@H]3CC[C@]12C
- Na(+) (MNXM27; chebi:29101), Na, charge 1, SMILES [Na+]

The same reaction in each source database:
- BiGG: 2 Sodium [cytosol] + Coprostanol [cytosol] = 2 Sodium [extracellular] + Coprostanol [extracellular]
- VMH: 2 Sodium [extracellular] + Coprostanol [extracellular] => 2 Sodium [cytosol] + Coprostanol [cytosol]

Names: Coprostanol transport via sodium cotransport

Source identifiers: BiGG COPROSTt2, VMH COPROSTt2
MetaNetX MNXR155332
